MNXR171281: reaction in the MetaNetX namespace

Reaction: H(+) (MNXM1) + Fe(III)-[N-(2,3-dihydroxybenzoyl)-L-serine]2 (MNXM746931) + H2O (WATER) = Fe(III)-[N-(2,3-dihydroxybenzoyl)-L-serine] (MNXM512047) + N-(2,3-dihydroxybenzoyl)-L-serine (MNXM729151)
Mass and charge balanced.
Compounds:
- H(+) (MNXM1; mnx:PROTON), H, charge 1, SMILES [H+]
- Fe(III)-[N-(2,3-dihydroxybenzoyl)-L-serine]2 (MNXM746931; chebi:143012), C20H15FeN2O11, charge -2, SMILES O=C1N[C@H](C(=O)[O-])COC(=O)[C@H](CO)NC(=O)C2=C3O[Fe-]4(OC5=CC=CC1=C5O4)OC3=CC=C2
- H2O (WATER; mnx:WATER), H2O, charge 0, SMILES [H]O[H]
- Fe(III)-[N-(2,3-dihydroxybenzoyl)-L-serine] (MNXM512047; chebi:143010), C10H8FeNO6, charge 0, SMILES O=C(N[C@@H](CO)C(=O)[O-])C1=C2O[Fe+]OC2=CC=C1
- N-(2,3-dihydroxybenzoyl)-L-serine (MNXM729151; chebi:58154), C10H10NO6, charge -1, SMILES O=C(N[C@@H](CO)C(=O)[O-])C1=CC=CC(O)=C1O

The same reaction in each source database:
- Rhea 59264: Fe(III)-[N-(2,3-dihydroxybenzoyl)-L-serine]2 + H2O + H(+) = Fe(III)-[N-(2,3-dihydroxybenzoyl)-L-serine] + N-(2,3-dihydroxybenzoyl)-L-serine
